N1a-N1b:*-C5a:N1b-N1b
KEGG reaction class RC00962 (atom-type changes at the reaction centre, the different atoms and the matched atoms)

Substrate-product pairs
  Agaritine / 4-Hydroxymethylphenylhydrazine
  Isoniazid / N-Acetylisoniazid
  Acetylhydrazine / N-Acetylisoniazid
  Acetylhydrazine / N,N'-Diacetylhydrazine

Reactions
  Agaritine + Acceptor <=> 4-Hydroxymethylphenylhydrazine + gamma-L-Glutamyl-acceptor (R03609)
  Acetyl-CoA + Isoniazid <=> CoA + N-Acetylisoniazid (R08248)
  N-Acetylisoniazid + H2O <=> Acetylhydrazine + Isonicotinic acid (R08249)
  Acetyl-CoA + Acetylhydrazine <=> CoA + N,N'-Diacetylhydrazine (R08250)

Pathways
  Drug metabolism - other enzymes (rn00983)

Orthologs
  arylamine N-acetyltransferase [EC:2.3.1.5] (K00622)
  carboxylesterase 1 [EC:3.1.1.1] (K01044)
